Caption: Clavata pathway model. The receptor-like kinase protein, CLV1, and the receptor-like protein, CLV2, are localized to the plasma membrane. The putative ligand, CLV3 is produced as a propeptide and then cleaved to release the mature signaling molecule. Upon activation, the CLV1/2 complex blocks the activity of the PP2C proteins, POL and PLL1 via an unknown mechanism. When CLV3 is not present, POL and PLL1 are active and through unidentified signaling intermediates upregulate the homeodomain transcription factor, WUS, which is required for the maintenance and specification of the stem cells.
Paper: The Protein Phosphatases POL and PLL1 are Signaling Intermediates for Multiple Pathways in Arabidopsis. Jennifer M Gagne, et al. Plant Signal Behav. 2007 Jul-Aug;2(4):245-246. PMC2634135, F1
Pathway figure: Clavata pathway model
